Possible Homo sapiens genes, matched automatically to the figure's text: MAPK1, INHBA, MAPK8, MAPK13, INHBB, NCOA3, MAPK12, MAPK9, MAPK10, MAPK14, MAPK11, MAPK3, CCND1

Caption: The proposed mechanisms model of Activin B on mouse vibrissae growth. Activin B accelerates vibrissae follicle growth. Activin B modulates the cell growth of hair matrix cells through the ERK–Elk1 signaling pathway and accelerates hair matrix cell transition from the G0/G1 phase to the S phase through the ERK-Cyclin D1 pathway.
Paper: Activin B Stimulates Mouse Vibrissae Growth and Regulates Cell Proliferation and Cell Cycle Progression of Hair Matrix Cells through ERK Signaling. Pei Tang, et al. Int J Mol Sci. 2019 Feb;20(4):853. PMC6413065, Figure 6
Pathway figure: Proposed mechanisms model of Activin B on mouse vibrissae growth
